MNXR165866: monoglucosyldiacylglycerol synthase

Reaction: UDP (MNXM1102128) + H(+) (MNXM1) + a 1,2-diacyl-3-O-(beta-D-glucopyranosyl)-sn-glycerol (MNXM726129) = a 1,2-diacyl-sn-glycerol (MNXM1108364) + UDP-alpha-D-glucose (MNXM1364019)
Mass and charge balanced.
Compounds:
- UDP (MNXM1102128; chebi:58223), C9H11N2O12P2, charge -3, SMILES O=C1C=CN([C@@H]2O[C@H](COP(=O)([O-])OP(=O)([O-])[O-])[C@@H](O)[C@H]2O)C(=O)N1
- H(+) (MNXM1; mnx:PROTON), H, charge 1, SMILES [H+]
- a 1,2-diacyl-3-O-(beta-D-glucopyranosyl)-sn-glycerol (MNXM726129; chebi:75799), C11H16O10*2, charge 0, SMILES [*]C(=O)OC[C@H](CO[C@@H]1O[C@H](CO)[C@@H](O)[C@H](O)[C@H]1O)OC([*])=O
- a 1,2-diacyl-sn-glycerol (MNXM1108364; chebi:17815), C5H6O5*2, charge 0, SMILES [*]C(=O)OC[C@H](CO)OC([*])=O
- UDP-alpha-D-glucose (MNXM1364019; chebi:58885), C15H22N2O17P2, charge -2, SMILES O=C1C=CN([C@@H]2O[C@H](COP(=O)([O-])OP(=O)([O-])O[C@H]3O[C@H](CO)[C@@H](O)[C@H](O)[C@H]3O)[C@@H](O)[C@H]2O)C(=O)N1
EC numbers: 2.4.1.336 (monoglucosyldiacylglycerol synthase)

The same reaction in each source database:
- Rhea 17285: a 1,2-diacyl-sn-glycerol + UDP-alpha-D-glucose = a 1,2-diacyl-3-O-(beta-D-glucopyranosyl)-sn-glycerol + UDP + H(+)
